CDPethanolamine:1,2-diacylglycerol ethanolaminephosphotransferase
KEGG reaction R02057

## Equation
CDP-ethanolamine + 1,2-Diacyl-sn-glycerol <=> CMP + Phosphatidylethanolamine

## Compounds
- CMP (C00055, C9H14N3O8P)
- Phosphatidylethanolamine (C00350, C7H12NO8PR2)
- CDP-ethanolamine (C00570, C11H20N4O11P2)
- 1,2-Diacyl-sn-glycerol (C00641, C5H6O5R2)

## Substrate-product pairs
- CMP / CDP-ethanolamine (RC00002)
- Phosphatidylethanolamine / 1,2-Diacyl-sn-glycerol (RC00017)

## Pathways
- Glycerophospholipid metabolism (map00564)
- Metabolic pathways (map01100)
- Biosynthesis of secondary metabolites (map01110)

## Modules
- Phosphatidylethanolamine (PE) biosynthesis, ethanolamine => PE (M00092)

## Enzymes
- ethanolaminephosphotransferase (EC 2.7.8.1)

## Orthologs
- ethanolaminephosphotransferase (EPT1, K00993): human SELENOI; budding yeast EPT1; Arabidopsis AAPT1, AAPT2
- choline/ethanolamine phosphotransferase (CEPT1, K13644): human CEPT1

## Cross-references
- RHEA: 32946
